MetaCyc pathway class: Icosapentaenoate Biosynthesis

ModelSEED biochemistry holds 26 reactions in this class.

Broader classes: Polyunsaturated Fatty Acid Biosynthesis; Unsaturated Fatty Acid Biosynthesis; Fatty Acid Biosynthesis; Fatty Acid and Lipid Biosynthesis

Pathways whose reactions all fall in this class (6):
- icosapentaenoate biosynthesis I (lower eukaryotes) (10 reactions)
- icosapentaenoate biosynthesis II (6-desaturase, mammals) (7 reactions)
- icosapentaenoate biosynthesis III (8-desaturase, mammals) (10 reactions)
- icosapentaenoate biosynthesis IV (bacteria) (1 reactions)
- icosapentaenoate biosynthesis V (8-desaturase, lower eukaryotes) (11 reactions)
- icosapentaenoate biosynthesis VI (fungi) (2 reactions)